Heme A biosynthesis in Exiguobacterium artemiae (strain DSM 17290 / CCUG 55495 / CIP 109462 / JCM 13490 / 255-15) (Exiguobacterium sibiricum)

Class: Porphyrin-containing compound metabolism

Sub-pathway: heme A from heme O
Step 1 of 1: Heme A synthase, gene ctaA (Exig_1990), UniProt B1YIW6, EC 1.17.99.9
  Fe(II)-heme o + 2 A + H2O => Fe(II)-heme a + 2 AH2 [RHEA:63388]
  Cofactors: heme b
  Location: Cell membrane; Multi-pass membrane protein
  Evidence for the pathway: by sequence model
